Pathway: molybdopterin biosynthesis
Organism: Vibrio parahaemolyticus serotype O3:K6 (strain RIMD 2210633)

Class: Cofactor biosynthesis

Member: GTP 3',8-cyclase, gene moaA (VP2096), UniProt Q87MY0, EC 4.1.99.22
  GTP + AH2 + S-adenosyl-L-methionine = (8S)-3',8-cyclo-7,8-dihydroguanosine 5'-triphosphate + 5'-deoxyadenosine + L-methionine + A + H(+) [RHEA:49576]
  Cofactors: [4Fe-4S] cluster
  Function: Catalyzes the cyclization of GTP to (8S)-3',8-cyclo-7,8-dihydroguanosine 5'-triphosphate.
  Evidence for the pathway: by sequence model
Member: Cyclic pyranopterin monophosphate synthase, gene moaC (VP2094), UniProt Q87MY2, EC 4.6.1.17
  (8S)-3',8-cyclo-7,8-dihydroguanosine 5'-triphosphate = cyclic pyranopterin phosphate + diphosphate [RHEA:49580]
  Evidence for the pathway: by sequence model
